Relations between molecules in a Homo sapiens pathway from PathBank.
The pairs below are inferred automatically from reactions and complexes. Any citations are for those, not for the pair itself.

ALOX15 catalyses a step that precedes the step catalysed by GPX1 [PMID 1662607, 2217179, 2318885, 2377602, 2501828, 6816802 and 6 more].
ALOX5 catalyses a step that precedes the step catalysed by GPX1 [PMID 3006030, 3118366, 3164719, 6816802, 8428933, 10549853 and 3 more]; LTA4H [PMID 1897988, 2995393, 3006030, 3118366, 3164719, 6322165 and 13 more].
PLA2G4B catalyses a step that precedes the step catalysed by ALOX12, ALOX15, ALOX15B, ALOX5.
PTGDS catalyses a step that precedes the step catalysed by AKR1C3 [PMID 8093029].
PTGS1 catalyses a step that precedes the step catalysed by PTGES [PMID 1907252, 10922363, 11847219, 14511332]; PTGIS [PMID 1380156, 1907252, 2120373, 2491846, 4514999, 7947975 and 4 more]; PTGS2 [PMID 1380156, 4514999, 4521806, 4776443, 7947975, 9139685 and 9 more]; TBXAS1 [PMID 945611, 1380156, 1907252, 4514999, 7925341, 7947975 and 4 more].
PTGS2 catalyses a step that precedes the step catalysed by PTGES [PMID 1907252, 10922363, 11847219, 14511332, 16373578]; PTGIS [PMID 1380156, 1907252, 2120373, 2491846, 4514999, 7947975 and 5 more]; PTGS1 [PMID 1380156, 4514999, 4521806, 4776443, 7947975, 9139685]; TBXAS1 [PMID 945611, 1380156, 4514999, 7925341, 7947975, 9139685 and 4 more].
5-HPETE is consumed under control of ALOX5, GPX1.
Each of Lecithin, PC(14:0/20:4(5Z,8Z,11Z,14Z)), 1-myristoyl-sn-glycero-3-phosphocholine is consumed under control of PLA2G4B.
11,12-EET is consumed under control of EPHX2.
dioxygen is consumed under control of CYP2U1, CYP4A11, CYP4F8.
prostaglandin E2 is consumed under control of CBR1 [PMID 7005231, 18493841].
prostaglandin H2 is consumed under control of PRXL2B [PMID 18006499, 20950588]; PTGDS [PMID 20667974]; PTGES [PMID 10922363, 12835322, 18682561]; PTGIS [PMID 15115769, 17641676]; TBXAS1 [PMID 7925341, 11297515, 11465543, 18264100].
prostaglandin D2 is consumed under control of AKR1C3 [PMID 3862115, 15047184, 19010312, 19997560, 20036328].
15(S)-HPETE is consumed under control of CYP2C8; GPX1 [PMID 2501828].
leukotriene B4 is consumed under control of CYP4F2 [PMID 9539102, 9799565].
leukotriene A4 is consumed under control of LTA4H [PMID 2995393, 6490615]; LTC4S [PMID 7937884, 8052639].
arachidonic acid is consumed under control of ALOX12B [PMID 30258081]; ALOX12 [PMID 17027136]; ALOX15B, CYP2E1, CYP2J2, CYP2U1, CYP4F8, PLA2G4B; ALOX15 [PMID 8305483, 23872364]; ALOX5 [PMID 18295198, 18951527, 30258081]; CYP2B6, CYP2C8 [PMID 12675279]; CYP4A11, CYP4F3 [PMID 30259074]; PTGS1 [PMID 9266823, 10718109, 12538810, 12545150, 16141368, 20933508]; PTGS2 [PMID 8621535, 9266823, 10718109, 12538810, 18297109, 21857970 and 1 more].
glutathione is consumed under control of GPX1 [PMID 10833429, 10919671, 12398934, 12829378, 23152058, 25047527]; LTC4S.
leukotriene C4 is consumed under control of GGT1 [PMID 6122208, 21447318].
prostaglandin G2 is consumed under control of PTGS1, PTGS2 [PMID 1380156, 4514999, 7947975, 9139685].
Each of 11H-14,15-EETA, 15H-11,12-EETA is consumed under control of CYP2C8.
Each of 14,15-EET, 5,6-EET, 8,9-EET is consumed under control of EPHX2 [PMID 12468260, 15096040].
5-HPETE is used to produce 5(S)-HETE, glutathione disulfide, leukotriene A4.
Each of Lecithin, PC(14:0/20:4(5Z,8Z,11Z,14Z)) is used to produce 1-myristoyl-sn-glycero-3-phosphocholine, arachidonic acid.
11,12-EET is used to produce (5Z,8Z,14Z)-11,12-dihydroxyicosatrienoic acid.
dioxygen is used to produce 20-HETE, water.
prostaglandin E2 is used to produce prostaglandin F2alpha [PMID 7005231, 18493841]; prostaglandin A2 [PMID 2717650, 5903721].
prostaglandin I2 is used to produce 6-oxoprostaglandin F1alpha [PMID 15115769].
prostaglandin H2 is used to produce prostaglandin E2 [PMID 10922363, 12835322, 18682561]; prostaglandin I2 [PMID 15115769, 17641676]; prostaglandin F2alpha [PMID 10622721, 14979715, 16475787, 18006499, 20950588]; prostaglandin D2 [PMID 11672424, 12627223, 20667974]; thromboxane A2 [PMID 7925341, 11465543].
prostaglandin D2 is used to produce prostaglandin J2 [PMID 11907120]; 11-epi-prostaglandin F2alpha [PMID 3862115, 15047184].
12(S)-HPETE is used to produce 12(S)-HETE [PMID 6816802, 8428933, 11115402]; 12-oxo-ETE.
thromboxane A2 is used to produce thromboxane B2 [PMID 1059088, 11297515].
15(S)-HPETE is used to produce 15(S)-HETE [PMID 2501828]; 11H-14,15-EETA, 15H-11,12-EETA, 5,6-Ep-15S-HETE, glutathione disulfide.
20-hydroxy-leukotriene B4 is used to produce 20-hydroxy-20-oxoleukotriene B4.
leukotriene B4 is used to produce 20-hydroxy-leukotriene B4 [PMID 9539102, 9799565]; 12-dehydro-leukotriene B4 [PMID 8394361, 8576264, 9461497].
leukotriene A4 is used to produce leukotriene B4 [PMID 2995393, 6490615]; leukotriene C4 [PMID 7937884, 8052639].
arachidonic acid is used to produce 11,12-EET, 12(R)-HPETE, 12(S)-HPETE, 14,15-EET, 15(S)-HPETE, 16(R)-HETE, 19(S)-HETE, 20-HETE, 5,6-EET, 5-HPETE, 8(S)-HPETE, 8,9-EET, 8beta-prostane, Lecithin, PC(14:0/20:4(5Z,8Z,11Z,14Z)), prostaglandin G2, water.
glutathione is used to produce 15(S)-HETE, 5(S)-HETE, glutathione disulfide, leukotriene C4.
leukotriene C4 is used to produce L-glutamic acid; leukotriene D4 [PMID 6122208, 21447318].
prostaglandin J2 is used to produce 13,14-dihydro-Delta(12)-prostaglandin J2 [PMID 11907120].
prostaglandin C2 is used to produce prostaglandin B2 [PMID 234423, 11301410].
prostaglandin G2 is used to produce prostaglandin H2 [PMID 1380156, 4514999, 7947975, 9139685].
prostaglandin A2 is used to produce prostaglandin C2 [PMID 234423, 11301410].
13,14-dihydro-Delta(12)-prostaglandin J2 is used to produce 15-deoxy-Delta(12,14)-prostaglandin J2 [PMID 11907120].
6-oxoprostaglandin F1alpha is used to produce 6-oxoprostaglandin E1.
5(S)-HETE is used to produce 5-oxo-ETE [PMID 1326548].
thromboxane B2 is used to produce 11-dehydro-thromboxane B2 [PMID 3461463, 3823488, 8200461].
8beta-prostane is used to produce 2,3-dinor-8-epi-prostaglandin F1alpha, 2,3-dinor-8-epi-prostaglandin F2alpha.
11H-14,15-EETA is used to produce 11,14,15-trihydroxy-(5Z,8Z,12E)-icosatrienoic acid.
12(R)-HPETE is used to produce 12(R)-HETE [PMID 6816802, 8428933, 11115402].
14,15-EET is used to produce (5Z,8Z,11Z)-14,15-dihydroxyicosatrienoic acid [PMID 12468260, 15096040].
15H-11,12-EETA is used to produce 11,12,15-THETA.
5,6-EET is used to produce 5,6-DHET [PMID 12468260, 15096040].
8(S)-HPETE is used to produce 8(S)-HETE.
8,9-EET is used to produce (5Z,11Z,14Z)-8,9-dihydroxyicosatrienoic acid [PMID 12468260, 15096040].
5,6-Ep-15S-HETE is used to produce leukotriene A4.
1-myristoyl-sn-glycero-3-phosphocholine is used to produce Lecithin, PC(14:0/20:4(5Z,8Z,11Z,14Z)).
AKR1C3 controls production of 11-epi-prostaglandin F2alpha [PMID 3862115, 15047184].
ALOX12 controls production of 12(S)-HPETE [PMID 2217179, 2318885, 2377602, 8334154].
ALOX12B controls production of 12(R)-HPETE [PMID 9618483].
ALOX15 controls production of 15(S)-HPETE [PMID 1662607, 8334154, 11839751, 17662651, 18570379].
ALOX15B controls production of 8(S)-HPETE.
ALOX5 controls production of 5-HPETE; leukotriene A4 [PMID 3006030, 3118366, 3164719].
CBR1 controls production of prostaglandin F2alpha [PMID 7005231, 18493841].
CYP2B6 controls production of 11,12-EET [PMID 8651708]; 14,15-EET, 5,6-EET, 8,9-EET [PMID 8631948, 8651708, 8913342, 11451964].
CYP2C8 controls production of 11,12,15-THETA, 11,14,15-trihydroxy-(5Z,8Z,12E)-icosatrienoic acid, 11H-14,15-EETA, 15H-11,12-EETA, 16(R)-HETE.
Each of CYP2E1, CYP2J2 controls production of 19(S)-HETE.
CYP2U1 controls production of 19(S)-HETE, water; 20-HETE [PMID 9618440, 12432928, 14660610, 15258110, 15611369].
CYP4A11 controls production of water; 20-HETE [PMID 9618440, 12432928, 14660610, 15258110, 15611369, 30259074].
CYP4F2 controls production of 20-hydroxy-leukotriene B4 [PMID 9539102, 9799565].
CYP4F3 controls production of 20-HETE [PMID 30259074].
CYP4F8 controls production of 20-HETE, water.
EPHX2 controls production of (5Z,11Z,14Z)-8,9-dihydroxyicosatrienoic acid, (5Z,8Z,11Z)-14,15-dihydroxyicosatrienoic acid, (5Z,8Z,14Z)-11,12-dihydroxyicosatrienoic acid, 5,6-DHET [PMID 12468260, 15096040].
GGT1 controls production of L-glutamic acid; leukotriene D4 [PMID 6122208, 21447318].
GPX1 controls production of 15(S)-HETE [PMID 2501828]; glutathione disulfide; 5(S)-HETE [PMID 6816802, 8428933, 10549853, 11115402].
LTA4H controls production of leukotriene B4 [PMID 2827578, 2995393, 6490615, 17371808, 20840853].
LTC4S controls production of leukotriene C4 [PMID 7937884, 8052639, 10666225].
PLA2G4B controls production of 1-myristoyl-sn-glycero-3-phosphocholine, Lecithin, PC(14:0/20:4(5Z,8Z,11Z,14Z)), arachidonic acid.
PRXL2B controls production of prostaglandin F2alpha [PMID 18006499, 20950588].
PTGDS controls production of prostaglandin D2 [PMID 20667974].
PTGES controls production of prostaglandin E2 [PMID 10922363, 12835322, 17369862, 18682561, 19428335, 20042640].
PTGIS controls production of prostaglandin I2 [PMID 15115769, 17641676].
Each of PTGS1, PTGS2 controls production of prostaglandin H2 [PMID 1380156, 4514999, 7947975, 9139685]; prostaglandin G2 [PMID 4521806, 4776443].
TBXAS1 controls production of thromboxane A2 [PMID 7925341, 11465543].
Each of 5-HPETE, 15(S)-HPETE, leukotriene A4 reacts with glutathione.
dioxygen reacts with arachidonic acid.
arachidonic acid reacts with 1-myristoyl-sn-glycero-3-phosphocholine.

Genes (29): AKR1C3, ALOX12, ALOX12B, ALOX15, ALOX15B, ALOX5, CBR1, CYP2B6, CYP2C8, CYP2E1, CYP2J2, CYP2U1, CYP4A11, CYP4F2, CYP4F3, CYP4F8, EPHX2, GGT1, GPX1, LTA4H, LTC4S, PLA2G4B, PRXL2B, PTGDS, PTGES, PTGIS, PTGS1, PTGS2, TBXAS1
Small molecules (65): (5Z,11Z,14Z)-8,9-dihydroxyicosatrienoic acid; (5Z,8Z,11Z)-14,15-dihydroxyicosatrienoic acid; (5Z,8Z,14Z)-11,12-dihydroxyicosatrienoic acid; 1-myristoyl-sn-glycero-3-phosphocholine; 11,12,15-THETA; 11,12-EET; 11,14,15-trihydroxy-(5Z,8Z,12E)-icosatrienoic acid; 11-dehydro-thromboxane B2; 11-epi-prostaglandin F2alpha; 11H-14,15-EETA; 12(R)-HETE; 12(R)-HPETE; 12(S)-HETE; 12(S)-HPETE; 12-dehydro-leukotriene B4; 12-oxo-ETE; 13,14-dihydro-Delta(12)-prostaglandin J2; 14,15-EET; 15(S)-HETE; 15(S)-HPETE; 15-deoxy-Delta(12,14)-prostaglandin J2; 15H-11,12-EETA; 16(R)-HETE; 19(S)-HETE; 2,3-dinor-8-epi-prostaglandin F1alpha; 2,3-dinor-8-epi-prostaglandin F2alpha; 20-HETE; 20-hydroxy-20-oxoleukotriene B4; 20-hydroxy-leukotriene B4; 5(S)-HETE; 5,6-DHET; 5,6-EET; 5,6-Ep-15S-HETE; 5-HPETE; 5-oxo-ETE; 6-oxoprostaglandin E1; 6-oxoprostaglandin F1alpha; 8(S)-HETE; 8(S)-HPETE; 8,9-EET; 8beta-prostane; L-glutamic acid; Lecithin; PC(14:0/20:4(5Z,8Z,11Z,14Z)); arachidonic acid; dioxygen; glutathione; glutathione disulfide; leukotriene A4; leukotriene B4; leukotriene C4; leukotriene D4; prostaglandin A2; prostaglandin B2; prostaglandin C2; prostaglandin D2; prostaglandin E2; prostaglandin F2alpha; prostaglandin G2; prostaglandin H2; prostaglandin I2; prostaglandin J2; thromboxane A2; thromboxane B2; water

Pathway: Flurbiprofen Action Pathway